Signed pathway graph from Reactome. Organism: Homo sapiens.

ATP activates or gives rise to (+) Cyclin E/A:Cdk2:phospho-p27/p21; ADP
Cyclin E/A:Cdk2:p27/p21 complex activates or gives rise to (+) Cyclin E/A:Cdk2:phospho-p27/p21; ADP
Cyclin E/A:Cdk2:phospho-p27/p21:SCF(Skp2):Cks1 complex is a complex of Cyclin E/A:Cdk2:phospho-p27/p21, SCF(Skp2):Cks1 complex
Cyclin E/A:Cdk2:multiubiquitinated phospho-p27/p21:SCF(Skp2):Cks1 complex is a complex of Cyclin E/A:Cdk2:multiubiquitinated phospho-p27/p21:SCF(Skp2):Cks1 complex, Cyclin E/A:Cdk2:phospho-p27/p21:SCF(Skp2):Cks1 complex, UniProt:P62988 RPS27A
UniProt:P62988 RPS27A is released or formed from 26S Proteasome, Cyclin E/A:Cdk2:multiubiquitinated phospho-p27/p21:SCF(Skp2):Cks1 complex
SCF(Skp2):Cks1 complex is a complex of SCF(Skp2) complex, CKS1B, Cyclin E/A:Cdk2:multiubiquitinated phospho-p27/p21:SCF(Skp2):Cks1 complex
Cyclin E/A:Cdk2 is a complex of Cyclin E/A:Cdk2:multiubiquitinated phospho-p27/p21:SCF(Skp2):Cks1 complex

Genes (2): CKS1B, RPS27A

Pathway: SCF(Skp2)-mediated degradation of p27/p21